Organism: Trichoderma virens IMI 304061
Core enzymes: NRPS

Genes, in cluster order
- glv24 (Trivir__000296; Trivir_:cds.g296.t1): ATP synthase subunit beta Glv24
- glv23 (Trivir__000296; Trivir_:cds.g296.t1): ATP11 protein Glv23
- glv1 (Trivir__000297; Trivir_:cds.g297.t1): methyltransferase Glv1
- glv2 (Trivir__000297; Trivir_:cds.g297.t1): aminotransferase Glv2
- glv3 (Trivir__000297; Trivir_:cds.g297.t1): cytochrome P450 monooxygenase Glv3
- glv4 (Trivir__000298; Trivir_:cds.g298.t1): thioredoxin reductase Glv4
- glv5 (Trivir__000299; Trivir_:cds.g299.t1): cytochrome P450 monooxygenase Glv5
- glv6 (Trivir__000300; Trivir_:cds.g300.t1): cytochrome P450 monooxygenase Glv6
- glv7 (Trivir__000301; Trivir_:cds.g301.t1): methyltransferase Glv7
- glv8 (Trivir__000302; Trivir_:cds.g302.t1): major facilitator superfamily transporter Glv8
- glv9 (Trivir__000303; Trivir_:cds.g303.t1): glutathione S-transferase Glv9
- glv10 (Trivir__000304; Trivir_:cds.g304.t1): 2OG-Fe(II)-dependent dioxygenase Glv10
- glv11 (Trivir__000305; Trivir_:cds.g305.t1): dipeptidase Glv11
- glv12 (Trivir__000306; Trivir_:cds.g306.t1): cytochrome P450 monooxygenase Glv12
- glv13 (Trivir__000306; Trivir_:cds.g306.t1): methyltransferase Glv13
- glv14 (Trivir__000307; Trivir_:cds.g307.t1): cytochrome P450 monooxygenase Glv14
- glv15 (Trivir__000308; Trivir_:cds.g308.t1): acetyltransferase Glv15
- glv16 (Trivir__000309; Trivir_:cds.g309.t1): thioredoxin reductase Glv16
- glv17 (Trivir__000310; Trivir_:cds.g310.t1): aldo-keto reductase Glv17
- glv18 (Trivir__000310; Trivir_:cds.g310.t1): transporter Glv18
- glv19 (Trivir__000311; Trivir_:cds.g311.t1): cytochrome P450 monooxygenase Glv19
- glv20: hypothetical protein Glv20
- glv21 (Trivir__000312; Trivir_:cds.g312.t1): nonribosomal peptide synthetase Glv21
- glv22 (Trivir__000313; Trivir_:cds.g313.t1): ABC transporter Glv22

References: doi:10.1002/slct.201700262

The cluster makes gliovirin (FunBGCs FBGC00400).